Reaction: 5alpha-androstan-1,3,17-trione + a reduced two electron carrier = 5alpha-androst-1-ene-3,17-dione + Acceptor + H2O
Not balanced or not checked.
Compounds:
- 5alpha-androstan-1,3,17-trione (MNXM1120468; chebi:157755), C19H26O3, charge 0, SMILES C[C@]12C(=O)CC(=O)C[C@@H]1CC[C@@H]1[C@@H]2CC[C@]2(C)C(=O)CC[C@@H]12
- a reduced two electron carrier (MNXM36; metacycM:Donor-H2), H4*, charge 0, SMILES [H][*]([H])([H])[H]
- 5alpha-androst-1-ene-3,17-dione (MNXM162638; chebi:133930), C19H26O2, charge 0, SMILES C[C@]12C=CC(=O)C[C@@H]1CC[C@@H]1[C@@H]2CC[C@]2(C)C(=O)CC[C@@H]12
- Acceptor (MNXM8975; keggC:C00028)
- H2O (WATER; mnx:WATER), H2O, charge 0, SMILES [H]O[H]

The same reaction in each source database:
- MetaCyc: androsta-1-ene-3,17-dione + H2O + an oxidized electron carrier => androstan-1,3,17-trione + a reduced two electron carrier

Names: 3-oxo-Delta(1)-steroid hydratase/dehydrogenase
EC numbers: 1.17.99.11 (3-oxo-Delta(1)-steroid hydratase/dehydrogenase)
Source identifiers: MetaCyc RXN-21494
MetaNetX MNXR193172
